NFE2L2/FXR activation leading to hepatic steatosis
Adverse outcome pathway 61, AOP-Wiki. Short name: NRF2/FXR to steatosis

Events in order:
1. Molecular initiating event: Activation, NRF2 [molecular level]
2. Molecular initiating event: Activation, NR1H4 [molecular level]
3. Key event: Decreased, DHB4/HSD17B4 [molecular level]
4. Key event: Activation, MTTP [cellular level]
5. Key event: Increased, ApoB100 [tissue level]
6. Key event: Increased, Triglyceride [cellular level]
7. Key event: Inhibition, Mitochondrial fatty acid beta-oxidation [molecular level]
8. Key event: Activation, SHP [molecular level]
9. Key event: Activation, PPARα [molecular level]
10. Key event: Activation, LXR alpha [molecular level]
11. Key event: Inhibition, SREBP1c [molecular level]
12. Key event: Increased, De Novo FA synthesis [cellular level]
13. Adverse outcome: Increase, Liver steatosis [organ level]

Causal links:
- Activation, NRF2 leads to Activation, NR1H4 (adjacent)
- Decreased, DHB4/HSD17B4 leads to Inhibition, Mitochondrial fatty acid beta-oxidation (adjacent)
- Activation, NR1H4 leads to Activation, SHP (adjacent)
- Activation, NR1H4 leads to Activation, PPARα (adjacent)
- Inhibition, Mitochondrial fatty acid beta-oxidation leads to Increase, Liver steatosis (adjacent)
- Activation, PPARα leads to Activation, LXR alpha (adjacent)
- Activation, SHP leads to Inhibition, SREBP1c (adjacent)
- Activation, LXR alpha leads to Increased, De Novo FA synthesis (adjacent)
- Increased, De Novo FA synthesis leads to Increase, Liver steatosis (non-adjacent)

Regulatory relevance (Increase, Liver steatosis):
Steatosis is a regulatory endpoint and has been used as an endpoint in many US EPA assessments, including IRIS assessments.